Organism: Saccharomyces cerevisiae S288C
Source: YeastPathways SGD 22.5

Reaction steps:
1. 2 ATP + L-glutamine + hydrogencarbonate + H2O => L-glutamate + carbamoyl phosphate + 2 ADP + phosphate + 2 H+ (EC 6.3.5.5)
   enzyme: carbamoyl-phosphate synthetase, gene not recorded (protein CPX-579); evidence: PMID 8626695
   enzyme: carbamoyl phosphate synthase, encoded by URA2 (YJL130C); inhibited by UTP (allosteric); evidence: experimental, PMID 9489999
2. L-aspartate + carbamoyl phosphate => H+ + N-carbamoyl-L-aspartate + phosphate (EC 2.1.3.2)
   enzyme: aspartate carbamoyltransferase, encoded by URA2 (YJL130C); activated by UTP (allosteric); evidence: experimental, PMID 9489999
3. H+ + N-carbamoyl-L-aspartate => (S)-dihydroorotate + H2O (EC 3.5.2.3)
   enzyme: dihydrooratase, encoded by URA4 (YLR420W); evidence: experimental, PMID 2897615
4. (S)-dihydroorotate + fumarate => orotate + succinate (EC 1.3.98.1)
   enzyme: dihydroorotate dehydrogenase, encoded by URA1 (YKL216W); Km fumarate 115 µM, (S)-dihydroorotate 16 µM; evidence: experimental, PMID 17617217, 10871048
5. 5-phospho-α-D-ribose 1-diphosphate + orotate => orotidine 5'-phosphate + diphosphate (EC 2.4.2.10)
   enzyme: orotate phosphoribosyltransferase, encoded by URA5 (YML106W); evidence: experimental, PMID 2651891
   enzyme: orotate phosphoribosyltransferase, encoded by URA10 (YMR271C); evidence: experimental, PMID 2182197
6. H+ + orotidine 5'-phosphate => CO2 + UMP (EC 4.1.1.23)
   enzyme: orotidine-5'-phosphate decarboxylase, encoded by URA3 (YEL021W); inhibited by 1-(5'-phospho-β-D-ribofuranosyl)barbiturate; Km orotidine 5'-phosphate 0.7 µM; evidence: experimental, PMID 370827
7. ATP + UMP => ADP + UDP (EC 2.7.4.22, 2.7.4.14)
   enzyme: bifunctional thymidylate/uridylate kinase, encoded by CDC8 (YJR057W)
   enzyme: UMP kinase, encoded by URA6 (YKL024C); evidence: experimental, PMID 1655742
8. UDP + ATP => UTP + ADP (EC 2.7.4.6)
   enzyme: UDP kinase, encoded by YNK1 (YKL067W); Km UDP 280 µM; evidence: experimental, PMID 1659321
9. L-glutamine + H2O + UTP + ATP => 2 H+ + ADP + phosphate + CTP + L-glutamate (EC 6.3.4.2)
   enzyme: CTP synthase, encoded by URA7 (YBL039C), URA8 (YJR103W)

Genes (13): URA2, URA4, URA1, URA5, URA10, URA3, CDC8, URA6, YNK1, URA7, URA8, CPA1, CPA2

The pathway described above is: superpathway of pyrimidine ribonucleotides de novo biosynthesis

Identifier: PWY0-162
Synonyms: pyrimidine biosynthesis
Pathway class: Pyrimidine Ribonucleotide De Novo Biosynthesis
Part of: superpathway of histidine, purine, and pyrimidine biosynthesis
Sub-pathways: UTP and CTP de novo biosynthesis; UMP biosynthesis I
Linked pathways: L-glutamine -> L-glutamine biosynthesis I; L-aspartate -> L-aspartate biosynthesis; 5-phospho-α-D-ribose 1-diphosphate -> PRPP Biosynthesis
